RHEA:25605: methylthioalkylmalate synthase

Enzyme classification: EC 2.3.3.17, methylthioalkylmalate synthase
Equation: 2-(5-methylsulfanyl)oxopentanoate + acetyl-CoA + H2O = 2-(3-methylsulfanyl)propylmalate + CoA + H(+)
Left side:
- 2-(5-methylsulfanyl)oxopentanoate [5-methylthio-2-oxopentanoate]: CHEBI:58815; formula C6H9O3S, charge -1; SMILES CSCCCC(=O)C(=O)[O-]
- acetyl-CoA [acetyl-CoA(4−)]: CHEBI:57288; formula C23H34N7O17P3S, charge -4; SMILES CC(=O)SCCNC(=O)CCNC(=O)[C@H](O)C(C)(C)COP(=O)([O-])OP(=O)([O-])OC[C@H]1O[C@@H](n2cnc3c(N)ncnc32)[C@H](O)[C@@H]1OP(=O)([O-])[O-]
- H2O [water]: CHEBI:15377; formula H2O, charge 0; SMILES O
Right side:
- 2-(3-methylsulfanyl)propylmalate [2-(3-methylthiopropyl)malate(2−)]: CHEBI:58817; formula C8H12O5S, charge -2; SMILES CSCCCC(O)(CC(=O)[O-])C(=O)[O-]
- CoA [coenzyme A(4−)]: CHEBI:57287; formula C21H32N7O16P3S, charge -4; SMILES CC(C)(COP(=O)([O-])OP(=O)([O-])OC[C@H]1O[C@@H](n2cnc3c(N)ncnc32)[C@H](O)[C@@H]1OP(=O)([O-])[O-])[C@@H](O)C(=O)NCCC(=O)NCCS
- H(+) [hydron]: CHEBI:15378; formula H, charge 1; SMILES [H+]
Reaction SMILES (left to right): CSCCCC(=O)C(=O)[O-].CC(=O)SCCNC(=O)CCNC(=O)[C@H](O)C(C)(C)COP(=O)([O-])OP(=O)([O-])OC[C@H]1O[C@@H](N2C=NC3=C2N=CN=C3N)[C@H](O)[C@@H]1OP(=O)([O-])[O-].[H]O[H]>>CSCCCC(O)(CC(=O)[O-])C(=O)[O-].CC(C)(COP(=O)([O-])OP(=O)([O-])OC[C@H]1O[C@@H](N2C=NC3=C2N=CN=C3N)[C@H](O)[C@@H]1OP(=O)([O-])[O-])[C@@H](O)C(=O)NCCC(=O)NCCS.[H+]
Status: approved, chemically balanced.
Gene Ontology function: GO:0010177 methylthioalkylmalate synthase activity
Cross-references: MetaCyc RXNQT-4163
Specific form of: an omega-(methylsulfanyl)-2-oxoalkanoate + acetyl-CoA + H2O = a 2-(omega-methylsulfanyl)alkylmalate + CoA + H(+) (RHEA:50624)

Literature: PMID:17369439, PMID:15110687
